EC 3.2.1.26: beta-fructofuranosidase (BRENDA) (part 8 of 22)
Reaction: raffinose + H2O = beta-D-fructofuranose + 6-O alpha-D-galactopyranosyl-alpha-D-glucopyranose

Ki:
- 259 mM for sucrose (Nylon-6 immobilized INVA); Zymomonas mobilis [Vallejo-Becerra 2008]
- 268.1 mM for sucrose (in 50 mM acetate buffer (pH 5.0) at 37°C); Aspergillus niger [Goosen 2007]
- 283 mM for sucrose (cellulose immobilized chimeric fusion enzyme INVA-CBD); Zymomonas mobilis [Vallejo-Becerra 2008]
- 313 mM for sucrose (free INVA); Zymomonas mobilis [Vallejo-Becerra 2008]
- 393 mM for sucrose (free chimeric fusion enzyme INVA-CBD); Zymomonas mobilis [Vallejo-Becerra 2008]
- 61.5 mM for fructose (55°C, pH 4.6, invertase 2); Aspergillus terreus [de Almeida 2018a, de Almeida 2018b]
- 673 mM for sucrose (pH 7.0, 50°C); uncultured bacterium [Du 2010]

IC50:
- 1 mM for Hg+ (in 100 mM sodium acetate buffer, pH 5.0, at 50°C); Aspergillus terreus [Giraldo 2014]

KM:
- Km-values of soluble and micelle entrapped enzyme; Saccharomyces cerevisiae [Madamwar 1988]
- enzyme in cells immobilized in gelatin hydrogels are analyzed concerning kinetics, thermostability, and reusability, overview; Saccharomyces cerevisiae [Sungur 2006]
- kinetics, isozymes SAI and CWI, isozyme Sai has a lower KM for sucrose and a higher KM for raffinose compared to isozyme CWI; Malus domestica [Pan 2005a]
- 0.00829 mM for sucrose (37°C, pH not specified in the publication); Aspergillus wentii [Matei 2017]
- 0.01582 mM for sucrose (37°C, pH not specified in the publication); Aspergillus niger [Matei 2017]
- 0.05 mM for sucrose; Clostridium perfringens [Ishimoto 1997]
- 0.0625 mM for sucrose; Aspergillus niger [Rubio 1995]
- 0.06528 mM for sucrose (37°C, pH not specified in the publication); Penicillium aurantiogriseum [Matei 2017]
- 0.104 mM for sucrose (pH and temperature not specified in the publication); Meyerozyma guilliermondii [Nadeem 2015]
- 0.1193 mM for sucrose (37°C, pH not specified in the publication); Rhizopus stolonifer [Matei 2017]
- 0.19 mM for sucrose; Corynebacterium glutamicum [Yamamoto 1986]
- 0.282 mM for sucrose (30°C, pH 5.0); Elsholtzia haichowensis [Liu 2015]
- 0.29 mM for sucrose; Aspergillus niger [Hirayama 1989]
- 0.32 mM for sucrose (neutral invertase); Saccharum officinarum [del Rosario 1977]
- 0.37 mM for sucrose (pH and temperature not specified in the publication); Penicillium janczewskii [Nadeem 2015]
- 0.5 mM for levan (pH 5.0, 37°C); Lacticaseibacillus paracasei [Martel 2010]
- 0.56 mM for sucrose (saline-released acid invertase); Beta vulgaris [Masuda 1988]
- 0.6 mM for sucrose; Nicotiana tabacum [Weil 1990]
- 0.65 mM for sucrose (invertase 1); Lilium auratum [Singh 1984]
- 0.65 mM for sucrose (native enzyme); Aureobasidium sp. [Hayashi 1992]
- 0.9 mM for inulin (37°C, pH 7.5); Leishmania major [Belaz 2015]
- 0.98 mM for sucrose (invertase 2); Lilium auratum [Singh 1984]
- 1 mM for sucrose (invertase I); Lilium longiflorum [Miller 1994]
- 1 mM for sucrose (invertase IIA); Hordeum vulgare [Obenland 1993]
- 1.08 mM for sucrose (at pH 5.5 and 55°C); Saccharomyces cerevisiae [Khandekar 2014]
- 1.3 mM for 1-kestose (in 0.2M sodium acetate buffer (pH 5.6), at 50°C); Schwanniomyces occidentalis [Alvaro-Benito 2007]
- 1.3 mM for raffinose (in 0.2M sodium acetate buffer (pH 5.6), at 50°C); Schwanniomyces occidentalis [Alvaro-Benito 2007]
- 1.33 mM for sucrose; Beta vulgaris [Masuda 1980]
- 1.37 mM for sucrose (pH 7.5, 37°C, wild-type enzyme); Bombyx mori [Guo 2018]
- 1.4 mM for sucrose (enzyme embedded within a polyacrylamide gel); Solanum lycopersicum [Nakagawa 1975]
- 1.43 mM for sucrose (deglycosylated enzyme); Aureobasidium sp. [Hayashi 1992]
- 1.54 mM for sucrose (pH 4.7, 30°C, F-form, extracellular); Cyberlindnera jadinii [Belcarz 2002a]
- 1.6 mM for nystose (in 0.2M sodium acetate buffer (pH 5.6), at 50°C); Schwanniomyces occidentalis [Alvaro-Benito 2007]
- 1.6 mM for raffinose (invertase I); Lilium longiflorum [Miller 1994]
- 1.7 mM for 1-kestose (pH 5.7, 37°C); Bifidobacterium adolescentis [Omori 2010]
- 1.7 mM for neokestose (pH 5.7, 37°C); Bifidobacterium adolescentis [Omori 2010]
- 1.7 mM for sucrose (cell-wall bound enzyme); Triticum aestivum [Krishnan 1985]
- 1.7 mM for sucrose (invertase IIB); Hordeum vulgare [Obenland 1993]
- 1.8 mM for sucrose; Phytophthora megasperma [West 1980]
- 1.8 mM for sucrose (acid invertase, pH 6.5, 37°C); Pisum sativum [Kim 2010]
- 10 mM for sucrose; Glycine max [Chen 1992]
- 10 mM for sucrose (pH and temperature not specified in the publication); Aspergillus parasiticus [Nadeem 2015]
- 10.05 mM for sucrose (25% xylitol, 55°C, pH 4.5); Cyberlindnera jadinii [Gangadhara 2008]
- 10.1 mM for sucrose (pH 5.0, recombinant isozyme lbbetafruct2); Ipomoea batatas [Wang 2005]
- 10.6 mM for raffinose (beta-FFase L, pH 5.1); Solanum lycopersicum [Nakagawa 1971]
- 10.69 mM for sucrose (pH 5.0, 37°C); Ipomoea batatas [Huang 2003]
- 10.75 mM for sucrose (30% glycerol, 55°C, pH 4.5); Cyberlindnera jadinii [Gangadhara 2008]
- 10.8 mM for raffinose (invertase II); Lilium longiflorum [Miller 1994]
- 10.9 mM for sucrose (pH 7.0, 37°C, isozyme IT I); Phyllostachys edulis [Liu 2006]
- 11 mM for nystose (mutant Q176S, pH 5.0); Schwanniomyces occidentalis [Alvaro-Benito 2010]
- 11 mM for sucrose; Cyberlindnera jadinii [Chavez 1997]
- 11 mM for sucrose (40°C, pH 5.5); Saccharomyces cerevisiae, Pichia kudriavzevii, Candida tropicalis [Chand Bhalla 2017]
- 11 mM for sucrose (mutant Q228V, pH 5.0); Schwanniomyces occidentalis [Alvaro-Benito 2010]
- 11 mM for sucrose (pH and temperature not specified in the publication); Cyberlindnera jadinii, Bifidobacterium adolescentis [Nadeem 2015]
- 11.5 mM for sucrose (15% sorbitol, 55°C, pH 4.5); Cyberlindnera jadinii [Gangadhara 2008]
- 11.9 mM for sucrose (enzyme form F-2); Aspergillus fumigatus [De Rezende 1999]
- 11.9 mM for sucrose (in the presence of Mn2+, in 100 mM sodium acetate buffer, pH 5.0, at 50°C); Aspergillus terreus [Giraldo 2014]
- 110 mM for sucrose (pH 5.0, 35°C, native invertase INVA); Zymomonas mobilis [Perez de los Santos 2016]
- 110 mM for sucrose (pH 5.5, 30°C, free INVA); Zymomonas mobilis [Vallejo-Becerra 2008]
- 12 mM for inulin (wild-type, pH 5.0); Schwanniomyces occidentalis [Alvaro-Benito 2010]
- 12 mM for sucrose (enzyme form INV2); Arabidopsis thaliana [Tang 1996]
- 12.3 mM for sucrose (extracellular invertase I); Beta vulgaris [Masuda 1988]
- 12.5 mM for sucrose (native invertase, 55°C, pH 4.5); Cyberlindnera jadinii [Gangadhara 2008]
- 123.6 mM for cellobiose (in the presence of Mn2+, in 100 mM sodium acetate buffer, pH 5.0, at 50°C); Aspergillus terreus [Giraldo 2014]
- 125 mM for raffinose (beta-FFase E, pH 3.6); Solanum lycopersicum [Nakagawa 1971]
- 13 mM for raffinose (invertase III); Lilium longiflorum [Miller 1994]
- 13 mM for sucrose (mutant S281I, pH 5.0); Schwanniomyces occidentalis [Alvaro-Benito 2010]
- 13.14 mM for sucrose (pH 7.5, 37°C, mutant enzyme D63A); Bombyx mori [Guo 2018]
- 13.4 mM for sucrose (in sodium acetate buffer, 100 mM, pH 4.5, at 60°C); Aspergillus ochraceus [Guimaraes 2007]
- 13.4 mM for sucrose (pH and temperature not specified in the publication); Aspergillus ochraceus [Nadeem 2015]
- 13.6 mM for sucrose (pH 5.0); Kluyveromyces marxianus [Workman 1983]
- 130 mM for sucrose (adsorbed enzyme, pH 5.0, 30°C); Saccharomyces cerevisiae [Sanjay 2005]
- 1300 mM for sucrose (mutant N21S, pH 4.8, 50°C); Saccharomyces cerevisiae [Lafraya 2011]
- 14 mM for inulin (mutant Q435A, pH 5.0); Schwanniomyces occidentalis [Alvaro-Benito 2010]
- 14 mM for stachyose (invertase I); Avena sativa [Pressey 1980]
- 14 mM for sucrose (85°C, pH 6.0); Thermotoga neapolitana [Dipasquale 2009]
- 14 mM for sucrose (at pH 4.5 and 50°C); Solanum lycopersicum [Tauzin 2014]
- 14 mM for sucrose (pH and temperature not specified in the publication); Thermotoga neapolitana [Lincoln 2017]
- 14.2 mM for raffinose; Prunus persica [Moriguchi 1991]
- 14.2 mM for sucrose; Cicer arietinum [Asthir 1997]
- 14.3 mM for sucrose (pH 6.8, neutral invertase); Daucus carota [Lee 1996]
- 140.7 mM for sucrose (pH 5.0, 37°C, mutant enzyme C317A); Bambusa oldhamii [Chen 2009]
- 141 mM for raffinose (37°C, pH 7.5); Leishmania major [Belaz 2015]
- 142.6 mM for sucrose (pH 5.0, 37°C, mutant enzyme E316Q); Bambusa oldhamii [Chen 2009]
- 15 mM for nystose (mutant S281I, pH 5.0); Schwanniomyces occidentalis [Alvaro-Benito 2010]
- 15 mM for nystose (pH 5.0, 37°C); Lacticaseibacillus paracasei [Martel 2010]
- 15 mM for raffinose; Thermotoga maritima [Liebl 1998]
- 15.1 mM for sucrose (pH 8.0, alkaline invertase); Daucus carota [Lee 1996]
- 15.6 mM for inulin (pH 5.0, 37°C); Lacticaseibacillus paracasei [Martel 2010]
- 150 mM for raffinose; Cyberlindnera jadinii [Chavez 1997]
- 150 mM for raffinose (exteracellular enzyme); Saccharomyces cerevisiae [Goldstein 1975]
- 150 mM for raffinose (extracellular and intracellular enzyme); Saccharomyces cerevisiae [Gascon 1968b]
- 152 mM for sucrose (37°C, pH 7.5); Leishmania major [Belaz 2015]
- 153 mM for sucrose (pH 5.5, 30°C, cellulose immobilized chimeric fusion enzyme INVA-CBD); Zymomonas mobilis [Vallejo-Becerra 2008]
- 16.4 mM for raffinose (55°C, pH 4.6, invertase 2); Aspergillus terreus [de Almeida 2018a, de Almeida 2018b]
- 16.66 mM for sucrose (40% xylitol, pre-incubation at 80°C for 20 min, 55°C, pH 4.5); Cyberlindnera jadinii [Gangadhara 2008]
- 16.7 mM for raffinose (enzyme form F-2); Aspergillus fumigatus [De Rezende 1999]
- 160 mM for sucrose (pH 5.0, 37°C); Woodfordia fruticosa [Weersaooriya 2002]
- 160.6 mM for sucrose (pH 5.0, 50°C, 55 mg/ml); Saccharum officinarum [Hussain 2009]
- 168 mM for stachyose (37°C, pH 7.5); Leishmania major [Belaz 2015]
- 169.8 mM for sucrose (pH 5.0, 37°C, mutant enzyme W159F); Bambusa oldhamii [Chen 2009]
- 17 mM for raffinose; Tropaeolum majus [Isla 1988]
- 17 mM for raffinose (invertase II); Avena sativa [Pressey 1980]
- 17.8 mM for sucrose (at pH 4.5 and 45°C); uncultured bacterium [Du 2013]
- 17.85 mM for sucrose (40% glycerol, pre-incubation at 80°C for 20 min, 55°C, pH 4.5); Cyberlindnera jadinii [Gangadhara 2008]
- 18.1 mM for sucrose (pH 7.7, 30°C, invertase InvB, mutant enzyme R430N); Nostoc sp. PCC 7120 = FACHB-418 [Xie 2018]
- 18.6 mM for sucrose (pH and temperature not specified in the publication); Aspergillus phoenicis [Nadeem 2015]
- 18.7 mM for sucrose (pH 7.5, neutral invertase); Daucus carota [Lee 1996]
- 18.8 mM for stachyose; Trametes sanguinea [Quiroga 1995]
- 189 mM for sucrose (pH 5.5, 30°C, Nylon-6 immobilized INVA); Zymomonas mobilis [Vallejo-Becerra 2008]
- 19 mM for inulin; Thermotoga maritima [Liebl 1998]
- 19 mM for sucrose (mutant N24S, pH 4.8, 50°C); Saccharomyces cerevisiae [Lafraya 2011]
- 19.23 mM for sucrose (40% glycerol, 55°C, pH 9); Cyberlindnera jadinii [Gangadhara 2008]
- 19.6 mM for raffinose (soluble enzyme); Triticum aestivum [Krishnan 1985]
- 2 mM for sucrose (in 50 mM acetate buffer (pH 5.0) at 37°C); Aspergillus niger [Goosen 2007]
- 2 mM for sucrose (pH 4.7, 30°C, S-form, extracellular); Cyberlindnera jadinii [Belcarz 2002a]
- 2 mM for sucrose (pH and temperature not specified in the publication); Aspergillus nidulans, Kluyveromyces marxianus [Nadeem 2015]
- 2.1 mM for sucrose (invertase P-2); Fusarium oxysporum [Nishizawa 1980]
- 2.17 mM for sucrose (beta-FFasse-E, pH 5.1); Solanum lycopersicum [Nakagawa 1971]
- 2.2 mM for fructosylnystose (pH 5.7, 37°C); Bifidobacterium adolescentis [Omori 2010]
- 2.4 mM for sucrose (invertase I); Avena sativa [Pressey 1980]
- 2.4 mM for sucrose (pH 6.8, 37°C); Arthrobacter globiformis [Lincoln 2017]
- 2.4 mM for sucrose (pH 7.0, 37°C); Arthrobacter globiformis [Win 2004]
- 2.4 mM for sucrose (wild-type, pH 5.0); Schwanniomyces occidentalis [Alvaro-Benito 2010]
- 2.46 mM for sucrose (pH 7.0, 50°C); uncultured bacterium [Du 2010]
- 2.5 mM for sucrose (extracellular enzyme, pH 4.5, 60°C); Paecilomyces variotii [Giraldo 2012]
- 2.66 mM for inulin (in sodium acetate buffer, 100 mM, pH 4.5, at 60°C); Aspergillus ochraceus [Guimaraes 2007]
- 2.68 mM for sucrose (30°C, pH 5.0); Elsholtzia haichowensis [Xu 2015]
- 2.77 mM for sucrose (30°C, pH 5.0); Elsholtzia haichowensis [Xu 2015]
- 2.8 mM for sucrose (acid invertase); Saccharum officinarum [del Rosario 1977]
- 2.9 mM for raffinose (invertase I); Avena sativa [Pressey 1980]
- 2.94 mM for sucrose (pH and temperature not specified in the publication); Escherichia coli [Nadeem 2015]
- 20 mM for sucrose (neutral and alkaline invertase); Daucus carota [Lee 1996]
- 20.4 mM for raffinose (beta-FFase E, pH 5.1); Solanum lycopersicum [Nakagawa 1971]
- 20.7 mM for raffinose (pH 7.5, alkaline invertase); Daucus carota [Lee 1996]
- 20.8 mM for sucrose (pH 7.9, 30°C, invertase InvA, wild-type enzyme); Nostoc sp. PCC 7120 = FACHB-418 [Xie 2018]
- 21 mM for sucrose (37°C); Helianthus tuberosus [Szarka 2008]
- 21 mM for sucrose (pH 4.5); Kluyveromyces marxianus [Workman 1983]
- 21 mM for sucrose (pH and temperature not specified in the publication); Schwanniomyces occidentalis [Nadeem 2015]
- 21.27 mM for sucrose (40% sorbitol, pre-incubation at 80°C for 20 min, 55°C, pH 4.5); Cyberlindnera jadinii [Gangadhara 2008]
- 21.7 mM for raffinose (beta-FFase L, pH 3.6); Solanum lycopersicum [Nakagawa 1971]
- 21.73 mM for sucrose (40% xylitol, 55°C, pH 9); Cyberlindnera jadinii [Gangadhara 2008]
- 213.6 mM for sucrose (pH 5.0, 37°C, mutant enzyme W159L); Bambusa oldhamii [Chen 2009]
- 22.5 mM for cellobiose (in 100 mM sodium acetate buffer, pH 5.0, at 50°C); Aspergillus terreus [Giraldo 2014]
- 22.7 mM for sucrose (in 100 mM sodium acetate buffer, pH 5.0, at 50°C); Aspergillus terreus [Giraldo 2014]
- 227 mM for sucrose (pH 4.5, 35°C); Rhodotorula glutinis [Rubio 2002]
- 227 mM for sucrose (pH and temperature not specified in the publication); Rhodotorula glutinis [Nadeem 2015]
- 230 mM for sucrose (in 50 mM sodium acetate buffer (pH 5.0), at 30°C); Aureobasidium pullulans [Yoshikawa 2007]
- 230 mM for sucrose (pH and temperature not specified in the publication); Aureobasidium pullulans [Nadeem 2015]
- 24 mM for inulin (mutant Q176E, pH 5.0); Schwanniomyces occidentalis [Alvaro-Benito 2010]
- 24.5 mM for sucrose (free enzyme, pH 4.5, 57°C); Cyberlindnera jadinii [Azodi 2011]
- 25 mM for stachyose; Tropaeolum majus [Isla 1988]
- 25 mM for stachyose (invertase II); Avena sativa [Pressey 1980]
- 25 mM for sucrose (extracellular enzyme); Saccharomyces cerevisiae [Gascon 1968b]
- 25 mM for sucrose (pH and temperature not specified in the publication); Bifidobacterium breve [Nadeem 2015]
- 25-26 mM for sucrose (extracellular enzyme); Saccharomyces cerevisiae [Goldstein 1975]
- 25.55 mM for sucrose (40°C, pH 4.5); Mangifera indica [Li 2017b]
- 25.6 mM for sucrose (isoforms EINV1, EIV2, EINV3, EINV4, pH 4.5, 25°C); Saccharomyces cerevisiae [Andjelkovic 2010]
- 25.9 mM for inulin (pH 5.7, 37°C); Bifidobacterium adolescentis [Omori 2010]
- 26 mM for sucrose (extracellular enzyme); Saccharomyces cerevisiae [Gascon 1968b]
- 27.1 mM for sucrose (in 100 mM Na-acetate, pH 4.6, and 100 mM sucrose, at 35°C); Uromyces viciae-fabae [Voegele 2006]
- 27.1 mM for sucrose (pH 7.9, 30°C, invertase InvA, mutant enzyme R429N); Nostoc sp. PCC 7120 = FACHB-418 [Xie 2018]
- 29 mM for sucrose (mutant N142Y, pH 5.0); Schwanniomyces occidentalis [Alvaro-Benito 2010]
- 29.41 mM for sucrose (native invertase, 55°C, pH 9); Cyberlindnera jadinii [Gangadhara 2008]
- 290 mM for sucrose (pH and temperature not specified in the publication); Aspergillus niger [Nadeem 2015]
- 3-3.5 mM for sucrose (native invertase, pre-incubation at 80°C for 20 min, 55°C, pH 4.5); Cyberlindnera jadinii [Gangadhara 2008]
- 3.3 mM for sucrose; Citrus sinensis [Schaffer 1986]
- 3.3 mM for sucrose (pH and temperature not specified in the publication); Termitomyces clypeatus [Nadeem 2015]
- 3.33 mM for sucrose (pH 4.5, 30°C, isoenzyme AIV I); Pyrus pyrifolia [Hashizume 2003]
- 3.45 mM for sucrose (beta-FFase E, pH 4.5); Solanum lycopersicum [Nakagawa 1971]
- 3.5 mM for sucrose (pH 5.0, 40°C); Aspergillus ochraceus [Ghosh 2001]
- 3.5 mM for sucrose (soluble enzyme); Triticum aestivum [Krishnan 1985]
- 3.57 mM for sucrose (in MES buffer, pH 5.0, at 40°C); Fusarium solani [Bhatti 2006]
- 3.7 mM for sucrose (beta-FFase L, pH 5.1); Solanum lycopersicum [Nakagawa 1971]
- 3.7 mM for sucrose (pH 5.0, 37°C, isozyme IT II); Phyllostachys edulis [Liu 2006]
- 3.8 mM for nystose (mutant Q435A, pH 5.0); Schwanniomyces occidentalis [Alvaro-Benito 2010]
- 3.8-4.4 mM for sucrose (acid invertases); Beta vulgaris [Masuda 1988]
- 3.9 mM for nystose (pH 5.7, 37°C); Bifidobacterium adolescentis [Omori 2010]
- 30.7 mM for sucrose (pH and temperature not specified in the publication); Nostoc sp. PCC 7120 = FACHB-418 [Xie 2016]
- 32.19 mM for raffinose (pH 5.0, 37°C); Ipomoea batatas [Huang 2003]
- 33.3 mM for sucrose; Beta vulgaris [Masuda 1987]
- 35.67 mM for sucrose (pH and temperature not specified in the publication); Aspergillus niger [Nadeem 2015]
- 37.6 mM for sucrose (immobilized enzyme, pH 4.5, 57°C); Cyberlindnera jadinii [Azodi 2011]
- 370 mM for sucrose (pH 6.0, 37°C); Bifidobacterium breve [Lincoln 2017]
- 370 mM for sucrose (pH and temperature not specified in the publication); Bacillus cereus [Nadeem 2015]
- 38 mM for sucrose (pH 5.7, 37°C); Bifidobacterium adolescentis [Omori 2010]
- 38 mM for sucrose (wild-type, pH 4.8, 50°C); Saccharomyces cerevisiae [Lafraya 2011]
- 38.6 mM for sucrose (alkaline invertase, pH 6.5, 37°C); Pisum sativum [Kim 2010]
- 392 mM for raffinose (pH 5.0, 37°C); Lacticaseibacillus paracasei [Martel 2010]
- 398 mM for sucrose (pH 5.0, 37°C); Lacticaseibacillus paracasei [Martel 2010]
- 4 mM for raffinose; Beta vulgaris [Masuda 1980]
- 4 mM for sucrose (pH 5.5, 42°C, alpha-D-glucopyranosyl-(1,2)-beta-D-fructofuranose); Phaffia rhodozyma [Linde 2009]
- 4 mM for sucrose (pH and temperature not specified in the publication); Phaffia rhodozyma [Nadeem 2015]
- 4.2 mM for sucrose; Carica papaya, Prunus persica [Lopez 1988, Moriguchi 1991]
- 4.4 mM for sucrose (invertase II); Beta vulgaris [Masuda 1988]
- 4.4 mM for sucrose (invertase P-1); Fusarium oxysporum [Nishizawa 1980]
- 4.41 mM for sucrose (pH 6.5, 37°C, hyperbolic saturation kinetics); Pisum sativum [Kim 2011]
- 4.5 mM for 1-kestose (pH 5.5, 42°C, alpha-D-glucopyranosyl-(1,2)-beta-D-fructofuranosyl-(1,2)-beta-D-fructofuranose); Phaffia rhodozyma [Linde 2009]
- 4.5 mM for raffinose (pH 5.0, 40°C); Aspergillus ochraceus [Ghosh 2001]
- 4.58 mM for sucrose (pH 4.5, 30°C, isoenzyme AIV II); Pyrus pyrifolia [Hashizume 2003]
- 4.76 mM for sucrose (beta-FFase L, pH 4.5); Solanum lycopersicum [Nakagawa 1971]

References:
[Ishimoto 1997] Ishimoto, M.; Nakamura, A. Purification and properties of beta-fructofuranosidase from Clostridium perfringens (1997), Biosci. Biotechnol. Biochem., 61, 599-603.
[Goldstein 1975] Goldstein, A.; Lampen, J.O. beta-D-Fructofuranoside fructohydrolase from yeast (1975), Methods Enzymol., 42C, 504-511.
[Lopez 1988] Lopez, M.E.; Vattuone, M.A.; Sampietro, A.R. Partial purification and properties of invertase from Carica papaya fruits (1988), Phytochemistry, 27, 3077-3081.
[Hirayama 1989] Hirayama, M.; Sumi, N.; Hidaka, H. Purification and properties of a fructooligosacharide-producing beta-fructofuranosidase from Aspergillus niger ATCC 20611 (1989), Agric. Biol. Chem., 53, 667-673.
[Gascon 1968b] Gascon, S.; Neumann, N.P.; Lampen, J.O. Comparative study of the properties of the purified internal and external invertases from yeast (1968), J. Biol. Chem., 243, 1573-1577.
[Nakagawa 1971] Nakagawa, H.; Kawasaki, Y.; Ogura, N.; Takehana, H. Purification and some properties of two types of beta-fructofuranosidase from tomato fruit (1971), Agric. Biol. Chem., 36, 18-26.
[Masuda 1987] Masuda, H.; Takahashi, T.; Sugawara, S. The occurence and properties of alkaline invertase in mature roots of sugar beets (1987), Agric. Biol. Chem., 51, 2309-2314.
[Schaffer 1986] Schaffer, A.A. Invertases in young and mature leaves of Citrus sinensis (1986), Phytochemistry, 25, 2275-2277.
[Krishnan 1985] Krishnan, H.B.; Blanchette, J.T.; Okita, T.W. Wheat invertases. Characterization of cell wall-bound and soluble forms (1985), Plant Physiol., 78, 241-245.
[Singh 1984] Singh, M.B.; Knox, R.B. Invertases of lilium pollen. Characterization and activity during in vitro germination (1984), Plant Physiol., 74, 510-515.
[Masuda 1980] Masuda, H.; Sugawara, S. Purification and some properties of cell wall-bound invertases from sugar beet seedlings and aged slices of mature roots (1980), Plant Physiol., 66, 93-96.
[Nishizawa 1980] Nishizawa, M.; Maruyama, Y.; Nakamura, M. Purification and characterization of invertase isoenzymes from Fusarium oxysporum (1980), Agric. Biol. Chem., 44, 489-498.
[del Rosario 1977] del Rosario, E.J.; Santisopasri, V. Characterization and inhibition of invertases in sugar cane juice (1977), Phytochemistry, 16, 443-445.
[Nakagawa 1975] Nakagawa, H.; Arao, T.; Matsuzawa, T.; Ito, S.; Ogura, N.; Takehana, H. Comparison of the properties of tomato beta-fructofuranosidase embedded within a polyacrylamide gel and adsorbed on CM-cellulose (1975), Agric. Biol. Chem., 39, 1-5.
[Isla 1988] Isla, M.I.; Vattuone, M.A.; Gutierrez, M.I.; Sampietro, A.R. Acid invertase from Tropaeolum leaves (1988), Phytochemistry, 27, 1993-1998.
[Yamamoto 1986] Yamamoto, K.; Kitamoto, Y.; Ohata, N.; Isshiki, S.; Ichikawa, Y. Purification and properties of invertase from a glutamate-producing bacterium (1986), J. Ferment. Technol., 64, 285-291.
[Workman 1983] Workman, W.E.; Day, D.F. Purification and properties of the beta-fructofuranosidase from Kluyveromyces fragilis (1983), FEBS Lett., 160, 16-20.
[West 1980] West, C.; Wade, M.; McMillan III, C.; Albersheim, P. Purification and properties of invertases extractable from Phytophthora megasperma var. sojae mycelia (1980), Arch. Biochem. Biophys., 201, 25-35.
[Pressey 1980] Pressey, R.; Avants, J.K. Invertases in oat seedlings (1980), Plant Physiol., 65, 135-140.
[Masuda 1988] Masuda, H.; Takahashi, T.; Sugawara, S. Acid and alkaline invertases in suspension cultures of sugar beet cells (1988), Plant Physiol., 86, 312-317.
[Quiroga 1995] Quiroga, E.N.; Vattuone, M.A.; Sampietro, A.R. Purification and characterization of the invertase from Pycnoporus sanguineus (1995), Biochim. Biophys. Acta, 1251, 75-80.
[Liebl 1998] Liebl, W.; Brem, D.; Gotschlich, A. Analysis of the gene for beta-fructosidase (invertase, inulinase) of the hyperthermophilic bacterium Thermotoga maritima, and characterization of the enzyme expressed in Escherichia coli (1998), Appl. Microbiol. Biotechnol., 50, 55-64.
[Chavez 1997] Chavez, F.P.; Rodriguez, L.; Diaz, J.; Delgado, J.M.; Cremata, J.A. Purification and characterization of an invertase from Candida utilis: comparison with natural and recombinant yeast invertases (1997), J. Biotechnol., 53, 67-74.
[Lee 1996] Lee, H.S.; Sturm, A. Purification and characterization of neutral and alkaline invertase from carrot (1996), Plant Physiol., 112, 1513-1522.
[Moriguchi 1991] Moriguchi, T.; Sanada, T.; Yamaki, S. Properties of acid invertase purified from peach fruits (1991), Phytochemistry, 30, 95-97.
[Tang 1996] Tang, X.; Ruffner, H.P.; Scholes, J.D.; Rolfe, S.A. Purification and characterisation of soluble invertases from leaves of Arabidopsis thaliana (1996), Planta, 198, 17-23.
[Madamwar 1988] Madamwar, D.B.; Bhatt, J.P.; Ray, R.M. Activation and stabilization of invertase entrapped into reversed micelles of sodium lauryl sulfate and sodium tauroglycocholate in organic solvents (1988), Enzyme Microb. Technol., 10, 302-305.
[Weil 1990] Weil, M.; Rausch, T. Cell wall invertase in tobacco crown gall cells. Enzyme properties and regulation by auxin (1990), Plant Physiol., 94, 1575-1581.
[Obenland 1993] Obenland, D.M.; Simmen, U.; Boller, T.; Wiemken, A. Purification and characterization of three soluble invertases from barley (Hordeum vulgare L.) leaves (1993), Plant Physiol., 101, 1331-1339.
[Hayashi 1992] Hayashi, S.; Shimokawa, Y.; Tubouchi, M.; Takasaki, Y.; Imada, K. Properties of the deglycosylated beta-fructofuranosidase P-2 from Aureobasidium sp. ATCC 20524 (1992), J. Ind. Microbiol., 10, 191-194.
[Miller 1994] Miller, W.B.; Ranwala, A.P. Characterization and localization of three soluble invertase forms from Lilium longiflorum flower buds (1994), Physiol. Plant., 92, 247-253.
[Chen 1992] Chen, J.Q.; Black, C.C. Biochemical and immunological properties of alkaline invertase isolated from sprouting soybean hypocotyls (1992), Arch. Biochem. Biophys., 295, 61-69.
[Asthir 1997] Asthir, B.; Singh, R. Purification and characterization of neutral invertase from chickpea nodules (1997), Indian J. Biochem. Biophys., 24, 529-534.
[Rubio 1995] Rubio, M.C.; Maldonado, M.C. Purification and characterization of invertase from Aspergillus niger (1995), Curr. Microbiol., 31, 80-83.
[De Rezende 1999] De Rezende, S.T.; Felix, C.R. Production and characterization of raffinose-hydrolysing and invertase activities of Aspergillus fumigatus (1999), Folia Microbiol. (Praha), 44, 191-195.
[Belcarz 2002a] Belcarz, A.; Ginalska, G.; Lobarzewski, J.; Penel, C. The novel non-glycosylated invertase from Candida utilis (the properties and the conditions of production and purification) (2002), Biochim. Biophys. Acta, 1594, 40-53.
[Ghosh 2001] Ghosh, K.; Dhar, A.; Samanta, T.B. Purification and characterization of an invertase produced by Aspergillus ochraceus TS (2001), Indian J. Biochem. Biophys., 38, 180-185.
[Weersaooriya 2002] Weersaooriya, M.K.B.; Yatawara, H.P. Purification and properties of invertase from the flowers of Woodfordia fruticosa (2002), Indian J. Biochem. Biophys., 39, 347-350.
[Huang 2003] Huang, W.C.; Wang, A.Y.; Wang, L.T.; Sung, H.Y. Expression and characterization of sweet potato invertase in Pichia pastoris (2003), J. Agric. Food Chem., 51, 1494-1499.
[Rubio 2002] Rubio, M.C.; Runco, R.; Navarro, A.R. Invertase from a strain of Rhodotorula glutinis (2002), Phytochemistry, 61, 605-609.
[Hashizume 2003] Hashizume, H.; Tanase, K.; Shiratake, K.; Mori, H.; Yamaki, S. Purification and characterization of two soluble acid invertase isozymes from Japanese pear fruit (2003), Phytochemistry, 63, 125-129.
[Win 2004] Win, T.T.; Isono, N.; Kusnadi, Y.; Watanabe, K.; Obae, K.; Ito, H.; Matsui, H. Enzymatic synthesis of two novel non-reducing oligosaccharides using transfructosylation activity with beta-fructofuranosidase from Arthrobacter globiformis (2004), Biotechnol. Lett., 26, 499-503.
[Sanjay 2005] Sanjay, G.; Sugunan, S. Enhanced pH and thermal stabilities of invertase immobilized on montmorillonite K-10 (2005), Food Chem., 94, 573-579.
[Liu 2006] Liu, C.; Huang, L.; Chang, C.; Sung, H. Purification and characterization of soluble invertases from suspension-cultured bamboo (Bambusa edulis) cells (2006), Food Chem., 96, 621-631.
[Wang 2005] Wang, L.T.; Wang, A.Y.; Hsieh, C.W.; Chen, C.Y.; Sung, H.Y. Vacuolar invertases in sweet potato: molecular cloning, characterization, and analysis of gene expression (2005), J. Agric. Food Chem., 53, 3672-3678.
[Pan 2005a] Pan, Q.; Zou, K.; Peng, C.; Wang, X.; Zhang, D. Purification, biochemical and immunological characterization of acid invertases from apple fruit (2005), J. Integr. Plant Biol., 47, 50-59.
[Sungur 2006] Sungur, S.; Al-Taweel, R. Invertase activity of Saccharomyces cerevisiae cells immobilized in gelatin hydrogels: kinetics, thermostability, and reusability (2006), J. Macromol. Sci., 43, 187-195.
[Guimaraes 2007] Guimaraes, L.H.; Terenzi, H.F.; Polizeli, M.d.; Jorge, J.A. Production and characterization of a thermostable extracellular beta-D-fructofuranosidase produced by Aspergillus ochraceus with agroindustrial residues as carbon sources (2007), Enzyme Microb. Technol., 42, 52-57.
[Goosen 2007] Goosen, C.; Yuan, X.L.; van Munster, J.M.; Ram, A.F.; van der Maarel, M.J.; Dijkhuizen, L. Molecular and biochemical characterization of a novel intracellular invertase from Aspergillus niger with transfructosylating activity (2007), Eukaryot. Cell, 6, 674-681.
[Bhatti 2006] Bhatti, H.N.; Asgher, M.; Abbas, A.; Nawaz, R.; Sheikh, M.A. Studies on kinetics and thermostability of a novel acid invertase from Fusarium solani (2006), J. Agric. Food Chem., 54, 4617-4623.
[Yoshikawa 2007] Yoshikawa, J.; Amachi, S.; Shinoyama, H.; Fujii, T. Purification and some properties of beta-fructofuranosidase I formed by Aureobasidium pullulans DSM 2404 (2007), J. Biosci. Bioeng., 103, 491-493.
[Alvaro-Benito 2007] Alvaro-Benito, M.; de Abreu, M.; Fernandez-Arrojo, L.; Plou, F.J.; Jimenez-Barbero, J.; Ballesteros, A.; Polaina, J.; Fernandez-Lobato, M. Characterization of a beta-fructofuranosidase from Schwanniomyces occidentalis with transfructosylating activity yielding the prebiotic 6-kestose (2007), J. Biotechnol., 132, 75-81.
[Voegele 2006] Voegele, R.T.; Wirsel, S.; Moell, U.; Lechner, M.; Mendgen, K. Cloning and characterization of a novel invertase from the obligate biotroph Uromyces fabae and analysis of expression patterns of host and pathogen invertases in the course of infection (2006), Mol. Plant Microbe Interact., 19, 625-634.
[Linde 2009] Linde, D.; Macias, I.; Fernandez-Arrojo, L.; Plou, F.J.; Jimenez, A.; Fernandez-Lobato, M. Molecular and biochemical characterization of a beta-fructofuranosidase from Xanthophyllomyces dendrorhous (2009), Appl. Environ. Microbiol., 75, 1065-1073.
[Vallejo-Becerra 2008] Vallejo-Becerra, V.; Vasquez-Bahena, J.M.; Santiago-Hernandez, J.A.; Hidalgo-Lara, M.E. Immobilization of the recombinant invertase INVB from Zymomonas mobilis on Nylon-6 (2008), J. Ind. Microbiol. Biotechnol., 35, 1289-1295.
[Chen 2009] Chen, T.H.; Huang, Y.C.; Yang, C.S.; Yang, C.C.; Wang, A.Y.; Sung, H.Y. Insights into the catalytic properties of bamboo vacuolar invertase through mutational analysis of active site residues (2009), Phytochemistry, 70, 25-31.
[Hussain 2009] Hussain, A.; Rashid, M.H.; Perveen, R.; Ashraf, M. Purification, kinetic and thermodynamic characterization of soluble acid invertase from sugarcane (Saccharum officinarum L.) (2009), Plant Physiol. Biochem., 47, 188-194.
[Szarka 2008] Szarka, A.; Horemans, N.; Passarella, S.; Tarcsay, A.; Orsi, F.; Salgo, A.; Banhegyi, G. Demonstration of an intramitochondrial invertase activity and the corresponding sugar transporters of the inner mitochondrial membrane in Jerusalem artichoke (Helianthus tuberosus L.) tubers (2008), Planta, 228, 765-775.
[Gangadhara 2008] Gangadhara, A.R.; Ramesh Kumar, P.; Prakash, V. Influence of polyols on the stability and kinetic parameters of invertase from Candida utilis: correlation with the conformational stability and activity (2008), Protein J., 27, 440-449.
[Omori 2010] Omori, T.; Ueno, K.; Muramatsu, K.; Kikuchi, M.; Onodera, S.; Shiomi, N. Characterization of recombinant beta-fructofuranosidase from Bifidobacterium adolescentis G1 (2010), Chem. Cent. J., 4, 09.
[Dipasquale 2009] Dipasquale, L.; Gambacorta, A.; Siciliano, R.A.; Mazzeo, M.F.; Lama, L. Purification and biochemical characterization of a native invertase from the hydrogen-producing Thermotoga neapolitana (DSM 4359) (2009), Extremophiles, 13, 345-354.
[Andjelkovic 2010] Andjelkovic, U.; Picuric, S.; Vujcic, Z. Purification and characterisation of Saccharomyces cerevisiae external invertase isoforms (2010), Food Chem., 120, 799-804.
[Alvaro-Benito 2010] Alvaro-Benito, M.; Polo, A.; Gonzalez, B.; Fernandez-Lobato, M.; Sanz-Aparicio, J. Structural and kinetic analysis of Schwanniomyces occidentalis invertase reveals a new oligomerization pattern and the role of its supplementary domain in substrate binding (2010), J. Biol. Chem., 285, 13930-13941.
[Lafraya 2011] Lafraya, A.; Sanz-Aparicio, J.; Polaina, J.; Marin-Navarro, J. Fructo-oligosaccharide synthesis by mutant versions of Saccharomyces cerevisiae invertase (2011), Appl. Environ. Microbiol., 77, 6148-6157.
[Martel 2010] Martel, C.M.; Warrilow, A.G.; Jackson, C.J.; Mullins, J.G.; Togawa, R.C.; Parker, J.E.; Morris, M.S.; Donnison, I.S.; Kelly, D.E.; Kelly, S.L. Expression, purification and use of the soluble domain of Lactobacillus paracasei beta-fructosidase to optimise production of bioethanol from grass fructans (2010), Biores. Technol., 101, 4395-4402.
[Kim 2011] Kim, D.; Lee, G.; Chang, M.; Park, J.; Chung, Y.; Lee, S.; Lee, T.K. Purification and biochemical characterization of insoluble acid invertase (INAC-INV) from pea seedlings (2011), J. Agric. Food Chem., 59, 11228-11233.
[Kim 2010] Kim, D.; Park, S.Y.; Chung, Y.; Park, J.; Lee, S.; Lee, T.K. Biochemical characterization of soluble acid and alkaline invertases from shoots of etiolated pea seedlings (2010), J. Integr. Plant Biol., 52, 536-548.
[Azodi 2011] Azodi, M.; Falamaki, C.; Mohsenifar, A. Sucrose hydrolysis by invertase immobilized on functionalized porous silicon (2011), J. Mol. Catal. B, 69, 154-160.
[Du 2010] Du, L.; Pang, H.; Hu, Y.; Wei, Y.; Huang, R. Expression and characterization in E. coli of a neutral invertase from a metagenomic library (2010), World J. Microbiol. Biotechnol., 26, 419-428.
[Giraldo 2012] Giraldo, M.; da Silva, T.; Salvato, F.; Terenzi, H.; Jorge, J.; Guimaraes, L. Thermostable invertases from Paecylomyces variotii produced under submerged and solid-state fermentation using agroindustrial residues (2012), World J. Microbiol. Biotechnol., 28, 463.
[Tauzin 2014] Tauzin, A.S.; Sulzenbacher, G.; Lafond, M.; Desseaux, V.; Reca, I.B.; Perrier, J.; Bellincampi, D.; Fourquet, P.; Leveque, C.; Giardina, T. Functional characterization of a vacuolar invertase from Solanum lycopersicum: post-translational regulation by N-glycosylation and a proteinaceous inhibitor (2014), Biochimie, 101, 39-49.
[Khandekar 2014] Khandekar, D.C.; Palai, T.; Agarwal, A.; Bhattacharya, P.K. Kinetics of sucrose conversion to fructo-oligosaccharides using enzyme (invertase) under free condition (2014), Bioprocess Biosyst. Eng., 37, 2529-2537.
[Du 2013] Du, L.; Pang, H.; Wang, Z.; Lu, J.; Wei, Y.; Huang, R. Characterization of an invertase with pH tolerance and truncation of its N-terminal to shift optimum activity toward neutral pH (2013), PLoS ONE, 8, e62306.
[Giraldo 2014] Giraldo, M.A.; Goncalves, H.B.; Furriel, R.d.o.s..P.; Jorge, J.A.; Guimaraes, L.H. Characterization of the co-purified invertase and beta-glucosidase of a multifunctional extract from Aspergillus terreus (2014), World J. Microbiol. Biotechnol., 30, 1501-1510.
[Liu 2015] Liu, C.; Xu, Z.; Cai, S.; Zhang, L.; Xiong, Z. cDNA cloning, heterologous expression and characterization of a cell wall invertase from copper tolerant population of Elsholtzia haichowensis (2015), Biologia, 70, 1063-1069 .
[Belaz 2015] Belaz, S.; Rattier, T.; Lafite, P.; Moreau, P.; Routier, F.H.; Robert-Gangneux, F.; Gangneux, J.P.; Daniellou, R. Identification, biochemical characterization, and in-vivo expression of the intracellular invertase BfrA from the pathogenic parasite Leishmania major (2015), Carbohydr. Res., 415, 31-38 .
[Perez de los Santos 2016] Perez de los Santos, A.I.; Cayetano-Cruz, M.; Gutierrez-Anton, M.; Santiago-Hernandez, A.; Plascencia-Espinosa, M.; Farres, A.; Hidalgo-Lara, M.E. Improvement of catalytical properties of two invertases highly tolerant to sucrose after expression in Pichia pastoris. Effect of glycosylation on enzyme properties (2016), Enzyme Microb. Technol., 83, 48-56 .
[Xie 2018] Xie, J.; Hu, H.X.; Cai, K.; Xia, L.Y.; Yang, F.; Jiang, Y.L.; Chen, Y.; Zhou, C.Z. Structural and enzymatic analyses of Anabaena heterocyst-specific alkaline invertase InvB (2018), FEBS Lett., 592, 1589-1601 .
[Guo 2018] Guo, P.C.; Wang, Q.; Wang, Z.; Dong, Z.; He, H.; Zhao, P. Biochemical characterization and functional analysis of invertase Bmsuc1 from silkworm, Bombyx mori (2018), Int. J. Biol. Macromol., 107, 2334-2341 .
[Li 2017b] Li, R.; Li, J.; Liao, X.; Wang, Y. Purification and characterisation of soluble acid invertase from mango fruits (2017), Int. J. Food Sci. Technol., 52, 906-915 .
[Lincoln 2017] Lincoln, L.; More, S.S. Bacterial invertases Occurrence, production, biochemical characterization, and significance of transfructosylation (2017), J. Basic Microbiol., 57, 803-813 .
[Xie 2016] Xie, J.; Cai, K.; Hu, H.X.; Jiang, Y.L.; Yang, F.; Hu, P.F.; Cao, D.D.; Li, W.F.; Chen, Y.; Zhou, C.Z. Structural analysis of the catalytic mechanism and substrate specificity of Anabaena akaline invertase InvA reveals a novel glucosidase (2016), J. Biol. Chem., 291, 25667-25677 .
[de Almeida 2018a] de Almeida, M.; Guimaraes, V.; Falkoski, D.; de Camargo, B.; Fontes-Santana, G.; Maitan-Alfenas, G.; de Rezende, S. Purification and characterization of an invertase and a transfructosylase from Aspergillus terreus (2018), J. Food Biochem., 42, e12551.
[Chand Bhalla 2017] Chand Bhalla, T.; Bansul, B.; Thakur, N.; Savitr, S.; Thakur, N. Invertase of Saccharomyces cerevisiae SAA-612 production, characterization and application in synthesis of fructo-oligosaccharides (2017), LWT-Food Sci. Technol., 77, 178-185 .
[Xu 2015] Xu, Z.; Liu, C.; Cai, S.; Zhang, L.; Xiong, Z. Heterologous expression and comparative characterization of vacuolar invertases from Cu-tolerant and non-tolerant populations of Elsholtzia haichowensis (2015), Plant Cell Rep., 34, 1781-1790 .
[Nadeem 2015] Nadeem, H.; Rashid, M.; Siddique, M.; Azeem, F.; Muzammil, S.; Javed, M.; Ali, M.; Rasul, I.; Riaz, M. Microbial invertases A review on kinetics, thermodynamics, physiochemical properties (2015), Process Biochem., 50, 1202-1210 .
[Matei 2017] Matei, G.; Matei, S.; Pele, M.; Dumitrescu, F.; Matei, A. Invertase production by fungi, characterization of enzyme activity and kinetic parameters (2017), Rev. Chim., 68, 2205-2208 .
[de Almeida 2018b] de Almeida, M.; Guimaraes, V.; Falkoski, D.; de Camargo, B.; Fontes-Santana, G.; Maitan-Alfenas, G.; de Rezende, S. Purification and characterization of an invertase and a transfructosylase from Aspergillus terreus (2018), J. Food Biochem., 42, e12551 .